YihL regulon
Edwardsiella tarda EIB202, RegPrecise 3

Regulator family: GntR/Others
Regulator locus tag: ETAE_2490
Regulog: YihL - Enterobacteriales
Regulator type: Transcription factor
Size: 3 genes in 1 operons
Method: comparative genomics reconstruction; positions are relative to the first gene's start codon

Regulated operons:
- yihL-yihM-yihN. Site: ATCTGGTTTAAACCAAAT at -28 (score 6.7). Genes: yihL (ETAE_2490): Transcriptional regulator, GntR family; yihM (ETAE_2491): Predicted sugar phosphate isomerase; yihN (ETAE_2492): Major facilitator superfamily transporter.
